Pathway figure: Relationships Between Oral Microecosystem and Respiratory Diseases
Paper: Relationships Between Oral Microecosystem and Respiratory Diseases. Jiajia Dong, et al. Front Mol Biosci. 2021;8:718222. PMC8767498, F2

Caption: Co-infection with oral microbes strengths the pathogenicity of respiratory pathogens. Usually, respiratory pathogen infection (black arrow) could induce the Th cells to produce cytokines, then lead to the differentiation, activation and recruitment of effector lymphocytes, neutrophils and macrophages. These immune cells not only bring about inflammation, but also activate the death receptor apoptotic pathway and finally lead to apoptosis. Once oral microbes (including oral streptococci, P. gingivalis, F. nucleatum and A. actinomycetemcomitans, Prevotella intermedia, C. albicans) inhaled into airways co-infect respiratory epithelium with respiratory pathogens (red arrow), the levels of multiple cytokines are elevated including TNF-α, IL-1ß, IL-6, as well as those signaling pathway related with apoptosis of respiratory epithelial cells. Besides, some oral microbes can promote the virulence of respiratory pathogens, for example, via increasing the virulence factor production or forming pathogenic partnerships. As a result, aggravated inflammation and expanded apoptosis is observed.
